AZ-628
Homo sapiens, Comparative Toxicogenomics Database, MeSH C000592454

AZ-628 results in decreased phosphorylation of protein:
- MAPK1, MAPK3 (PMID 22815993)

Interactions in context:
- KRAS protein mutant form results in increased susceptibility to AZ-628 (PMID 22815993)
- [MAP4K2 protein co-treated with KRAS protein mutant form] affects the susceptibility to AZ-628 (PMID 22815993)

Effects on cell and tissue processes:
- [2-(7-(3,4-dimethoxyphenyl)imidazo(1,2-c)pyrimidin-5-ylamino)nicotinamide results in increased susceptibility to AZ-628] which results in decreased cellular metabolic process, in HCT116 Cells (PMID 22815993)
- [KRAS protein mutant form results in increased susceptibility to AZ-628] which results in decreased cellular metabolic process, in HCT116 Cells (PMID 22815993)
